Pathway figure: Glycosylation in health and disease
Paper: Glycosylation in health and disease. Colin Reily, et al. Nat Rev Nephrol. 2019 Jun;15(6):346-366. PMC6590709, F5
Automatic matches of the figure's words to Homo sapiens gene names (unchecked): TNF, FAS, EGFR

Caption: N-glycans with terminal α2,6-sialylation are synthesized by the β-galactoside α−2,6-sialyltransferase 1 (ST6GalI). Both upregulation of ST6GalI and increase in α2,6-sialylation are observed in many types of cancers and are associated with negative patient outcomes. In fact, α2,6-sialylation is involved in the regulation of many key proteins that are known to contribute to cell survival and metastasis in cancer. a | Hypoxia increases the expression and activity of ST6GalI, leading to enhanced α2,6-sialylation; in turn, increased sialylation upregulates HIF1α and the expression of pro-survival HIF1α target genes, such as growth factors and glucose transporters. b | The death receptor FAS, also known as CD95, is a target of ST6GalI, and its sialylation inhibits the initiation of apoptotic signalling and subsequent receptor internalization. Increased expression of ST6GalI prevents FAS ligand (FASL)-induced apoptosis through FAS. c | Increased expression of ST6GalI in cancer cell lines enhances the α2,6-sialylation of epidermal growth factor receptor (EGFR), which increases its tyrosine kinase activity and the phosphorylation of its targets. α2,6-Sialylation enhances the activity of EGFR, both at baseline and after cell activation, and leads to increased activation of pro-growth and survival genes. Moreover, cells in which ST6GalI is overexpressed, leading to enhanced α2,6-sialylation, are protected against cell death induced by the anticancer drug gefitinib, an EGFR inhibitor. d | In cells with low ST6GalI expression and reduced α2,6 sialylation, prolonged activation of tumour necrosis factor (TNF) receptor 1 (TNFR1) by TNF leads to receptor internalization, caspase activation and cell death. This apoptotic cell death pathway is prevented by enhanced α2,6-sialylation of TNFR. e | α2,6-Sialylation of β1 integrin in the Golgi apparatus by ST6GalI results in hypersialylation, which inhibits β1 integrin binding to matrix proteins such as type I collagen and fibronectin and prevents downstream signalling. These signals maintain cell quiescence, and their disruption due to enhanced sialylation leads to increased cell motility and invasion, which promotes cancer cell metastasis.
